Quercetin
Mesocricetus auratus, Comparative Toxicogenomics Database, MeSH D011794

Interactions in context:
- Quercetin inhibits the reaction [9,10-Dimethyl-1,2-benzanthracene results in decreased expression of APAF1 mRNA] (PMID 21294050)
- Quercetin inhibits the reaction [9,10-Dimethyl-1,2-benzanthracene results in decreased expression of APAF1 protein] (PMID 21294050)
- Quercetin inhibits the reaction [9,10-Dimethyl-1,2-benzanthracene results in decreased expression of BAD mRNA] (PMID 21294050)
- Quercetin inhibits the reaction [9,10-Dimethyl-1,2-benzanthracene results in decreased expression of BAX mRNA] (PMID 21294050)
- Quercetin inhibits the reaction [9,10-Dimethyl-1,2-benzanthracene results in decreased expression of BAX protein] (PMID 21294050)
- Quercetin inhibits the reaction [9,10-Dimethyl-1,2-benzanthracene results in increased expression of BCL2 mRNA] (PMID 21294050)
- Quercetin inhibits the reaction [9,10-Dimethyl-1,2-benzanthracene results in increased expression of BCL2 protein] (PMID 21294050)
- Quercetin inhibits the reaction [9,10-Dimethyl-1,2-benzanthracene results in increased expression of BCL2L1 mRNA] (PMID 21294050)
- Quercetin inhibits the reaction [9,10-Dimethyl-1,2-benzanthracene results in decreased expression of BID mRNA] (PMID 21294050)
- Quercetin inhibits the reaction [9,10-Dimethyl-1,2-benzanthracene results in increased expression of BIRC2 mRNA] (PMID 21294050)
- Quercetin inhibits the reaction [9,10-Dimethyl-1,2-benzanthracene results in increased expression of BIRC5 mRNA] (PMID 22044346)
- Quercetin inhibits the reaction [9,10-Dimethyl-1,2-benzanthracene results in decreased expression of CASP3 protein] (PMID 21294050)
- Quercetin inhibits the reaction [9,10-Dimethyl-1,2-benzanthracene results in decreased expression of CASP6 protein] (PMID 21294050)
- Quercetin inhibits the reaction [9,10-Dimethyl-1,2-benzanthracene results in decreased expression of CASP8 protein] (PMID 21294050)
- Quercetin inhibits the reaction [9,10-Dimethyl-1,2-benzanthracene results in decreased expression of CASP9 protein] (PMID 21294050)
- Quercetin inhibits the reaction [9,10-Dimethyl-1,2-benzanthracene results in decreased activity of CAT protein] (PMID 22044346)
- Quercetin inhibits the reaction [9,10-Dimethyl-1,2-benzanthracene results in decreased expression of CAT mRNA] (PMID 22044346)
- Quercetin inhibits the reaction [9,10-Dimethyl-1,2-benzanthracene results in increased expression of CCND1 mRNA] (PMID 21294050)
- Quercetin inhibits the reaction [9,10-Dimethyl-1,2-benzanthracene results in decreased expression of CDKN1A mRNA] (PMID 21294050)
- Quercetin inhibits the reaction [9,10-Dimethyl-1,2-benzanthracene results in decreased expression of CDKN1A protein] (PMID 21294050)
- Quercetin inhibits the reaction [9,10-Dimethyl-1,2-benzanthracene results in increased expression of CFLAR mRNA] (PMID 21294050)
- Quercetin inhibits the reaction [9,10-Dimethyl-1,2-benzanthracene results in decreased expression of CYCS mRNA] (PMID 21294050)
- Quercetin inhibits the reaction [9,10-Dimethyl-1,2-benzanthracene results in decreased expression of CYCS protein] (PMID 21294050)
- Quercetin inhibits the reaction [9,10-Dimethyl-1,2-benzanthracene results in increased expression of and results in increased activity of CYP1A1 protein] (PMID 22044346)
- Quercetin inhibits the reaction [9,10-Dimethyl-1,2-benzanthracene results in increased expression of CYP1A1 mRNA] (PMID 22044346)
- Quercetin inhibits the reaction [9,10-Dimethyl-1,2-benzanthracene results in increased activity of CYP1A2 protein] (PMID 22044346)
- Quercetin inhibits the reaction [9,10-Dimethyl-1,2-benzanthracene results in increased expression of and results in increased activity of CYP1B1 protein] (PMID 22044346)
- Quercetin inhibits the reaction [9,10-Dimethyl-1,2-benzanthracene results in increased expression of CYP1B1 mRNA] (PMID 22044346)
- Quercetin inhibits the reaction [9,10-Dimethyl-1,2-benzanthracene results in increased expression of DNMT1 protein] (PMID 21294050)
- Quercetin inhibits the reaction [9,10-Dimethyl-1,2-benzanthracene results in decreased expression of FAS protein] (PMID 21294050)
- Quercetin inhibits the reaction [9,10-Dimethyl-1,2-benzanthracene results in decreased expression of FASLG mRNA] (PMID 21294050)
- Quercetin inhibits the reaction [9,10-Dimethyl-1,2-benzanthracene results in increased expression of FLT1 mRNA] (PMID 21294050)
- Quercetin inhibits the reaction [9,10-Dimethyl-1,2-benzanthracene results in decreased expression of GADD45A mRNA] (PMID 22044346)
- Quercetin inhibits the reaction [9,10-Dimethyl-1,2-benzanthracene results in increased expression of GSTP1 mRNA] (PMID 21294050)
- Quercetin inhibits the reaction [9,10-Dimethyl-1,2-benzanthracene results in increased expression of HDAC1 protein] (PMID 21294050)
- Quercetin inhibits the reaction [9,10-Dimethyl-1,2-benzanthracene results in increased expression of HIF1A protein] (PMID 21294050)
- Quercetin inhibits the reaction [9,10-Dimethyl-1,2-benzanthracene results in increased expression of IKBKB protein] (PMID 22044346)
- Quercetin inhibits the reaction [9,10-Dimethyl-1,2-benzanthracene results in increased expression of KDR mRNA] (PMID 21294050)
- Quercetin inhibits the reaction [9,10-Dimethyl-1,2-benzanthracene results in increased expression of MCL1 protein] (PMID 21294050)
- Quercetin inhibits the reaction [9,10-Dimethyl-1,2-benzanthracene results in increased expression of MMP2 mRNA] (PMID 21294050)
- Quercetin inhibits the reaction [9,10-Dimethyl-1,2-benzanthracene results in increased expression of MMP2 protein] (PMID 21294050)
- Quercetin inhibits the reaction [9,10-Dimethyl-1,2-benzanthracene results in increased expression of MMP9 mRNA] (PMID 21294050)
- Quercetin inhibits the reaction [9,10-Dimethyl-1,2-benzanthracene results in increased expression of MMP9 protein] (PMID 21294050)
- Quercetin inhibits the reaction [9,10-Dimethyl-1,2-benzanthracene results in increased expression of NFKB1 mRNA] (PMID 22044346)
- Quercetin inhibits the reaction [9,10-Dimethyl-1,2-benzanthracene results in increased expression of NFKB1 protein] (PMID 22044346)
- Quercetin inhibits the reaction [9,10-Dimethyl-1,2-benzanthracene affects the expression of and results in increased phosphorylation of NFKBIA protein] (PMID 22044346)
- Quercetin inhibits the reaction [9,10-Dimethyl-1,2-benzanthracene results in decreased cleavage of PARP1 protein] (PMID 21294050)
- Quercetin inhibits the reaction [9,10-Dimethyl-1,2-benzanthracene results in increased expression of PCNA mRNA] (PMID 21294050)
- Quercetin inhibits the reaction [9,10-Dimethyl-1,2-benzanthracene results in increased expression of PCNA protein] (PMID 21294050)
- Quercetin inhibits the reaction [9,10-Dimethyl-1,2-benzanthracene results in increased expression of PGF mRNA] (PMID 21294050)
- Quercetin inhibits the reaction [9,10-Dimethyl-1,2-benzanthracene results in decreased expression of RECK protein] (PMID 21294050)
- Quercetin inhibits the reaction [9,10-Dimethyl-1,2-benzanthracene results in increased expression of RELA mRNA] (PMID 22044346)
- Quercetin inhibits the reaction [9,10-Dimethyl-1,2-benzanthracene results in increased expression of RELA protein] (PMID 22044346)
- Quercetin inhibits the reaction [9,10-Dimethyl-1,2-benzanthracene results in decreased activity of SOD2 protein] (PMID 22044346)
- Quercetin inhibits the reaction [9,10-Dimethyl-1,2-benzanthracene results in decreased expression of SOD2 mRNA] (PMID 22044346)
- Quercetin inhibits the reaction [9,10-Dimethyl-1,2-benzanthracene results in decreased expression of TIMP2 mRNA] (PMID 21294050)
- Quercetin inhibits the reaction [9,10-Dimethyl-1,2-benzanthracene results in decreased expression of TIMP2 protein] (PMID 21294050)
- Quercetin inhibits the reaction [9,10-Dimethyl-1,2-benzanthracene results in decreased expression of TP53 protein] (PMID 21294050)
- Quercetin inhibits the reaction [9,10-Dimethyl-1,2-benzanthracene results in increased expression of VEGFA mRNA] (PMID 21294050)
- Quercetin inhibits the reaction [9,10-Dimethyl-1,2-benzanthracene results in increased expression of VEGFA protein] (PMID 21294050)
- Quercetin inhibits the reaction [9,10-Dimethyl-1,2-benzanthracene results in increased expression of XIAP mRNA] (PMID 22044346)

Effects on cell and tissue processes:
- Quercetin inhibits the reaction [9,10-Dimethyl-1,2-benzanthracene results in increased positive regulation of protein export from nucleus], in Mouth (PMID 21294050)
- Quercetin inhibits the reaction [[9,10-Dimethyl-1,2-benzanthracene results in increased positive regulation of protein export from nucleus] which affects the localization of BIRC5 protein], in Mouth (PMID 21294050)
